# uncharacterized protein
KEGG ortholog K09143
